Pathway: L-methionine biosynthesis via de novo pathway
Organism: Campylobacter jejuni (strain RM1221)

Class: Amino-acid biosynthesis

Sub-pathway: L-methionine from L-homocysteine (MetE route)
Step 1 of 1: 5-methyltetrahydropteroyltriglutamate--homocysteine methyltransferase, gene metE (CJE1335), UniProt Q5HTR3, EC 2.1.1.14
  5-methyltetrahydropteroyltri-L-glutamate + L-homocysteine = tetrahydropteroyltri-L-glutamate + L-methionine [RHEA:21196]
  Cofactors: Zn(2+)
  Evidence for the pathway: by sequence model

Sub-pathway: O-acetyl-L-homoserine from L-homoserine
Step 1 of 1: Homoserine O-acetyltransferase, gene metAA (CJE1894), UniProt Q5HS71, EC 2.3.1.31
  L-homoserine + acetyl-CoA = O-acetyl-L-homoserine + CoA [RHEA:13701]
  Location: Cytoplasm
  Evidence for the pathway: by sequence model
